MNXR100247: L-glutamine/L-asparagine Na-dependent exchange (Gln-L in)

Reaction: L-asparagine [side 1] + Na(+) [side 2] + L-glutamine [side 2] = L-asparagine [side 2] + Na(+) [side 1] + L-glutamine [side 1]
Mass and charge balanced. Transport between compartments.
Compounds:
- L-asparagine (MNXM1107821; chebi:58048), C4H8N2O3, charge 0, SMILES NC(=O)C[C@H]([NH3+])C(=O)[O-]
- Na(+) (MNXM27; chebi:29101), Na, charge 1, SMILES [Na+]
- L-glutamine (MNXM37; chebi:58359), C5H10N2O3, charge 0, SMILES NC(=O)CC[C@H]([NH3+])C(=O)[O-]

The same reaction in each source database:
- BiGG GLNASNNaEx (L-glutamine/L-asparagine Na-dependent exchange (Gln-L in)): L-Glutamine [cytosol] + Sodium [cytosol] + L-Asparagine [extracellular] = L-Asparagine [cytosol] + L-Glutamine [extracellular] + Sodium [extracellular]
- Rhea 70859: L-asparagine(in) + L-glutamine(out) + Na(+)(out) = L-asparagine(out) + L-glutamine(in) + Na(+)(in)
- VMH GLNASNNaEx: Sodium [extracellular] + L-asparagine [cytosol] + L-glutamine [extracellular] => Sodium [cytosol] + L-asparagine [extracellular] + L-glutamine [cytosol]
